A biosynthetic gene cluster
Organism: Aspergillus rugulosus (NCBI taxon 41736)
Biosynthetic class: NRPS, Type I (release by macrolactamization)
Locus: JX421684.1. Evidence linking the locus to the compound: Knock-out studies; Enzymatic assays
Annotation: completeness complete, quality questionable, entry retired (Retired in the 2.0 release for unknown reasons).

Annotated genes
- ecdB (AFT91385.1): Transcription factor
- ecdC (AFT91386.1): transporter
- ecdD (AFT91387.1): transporter
- ecdE (AFT91388.1): glycosyl hydrolase
- ecdF (AFT91384.1): glycosidase
- ecdA (AFT91378.1): NRPS. role: scaffold biosynthesis (shown by knock-out)
- ecdG (AFT91379.1): non-heme iron/α-KG dependent dioxygenase. role: tailoring (shown by knock-out)
- ecdH (AFT91389.1): cytochrome P450 oxygenase. role: tailoring (shown by knock-out)
- ecdI (AFT91380.1): fatty-acyl-AMP-ligase. role: activation / processing (shown by activity assay)
- ecdJ (AFT91381.1): hypothetical protein
- ecdK (AFT91382.1): non-heme iron/α-KG dependent dioxygenase. role: precursor biosynthesis (shown by knock-out)
- ecdL (AFT91383.1): multidrug transporter (ABC)

Assembly line
Module 1 on ecdA (NRPS type1): condensation (Starter) - adenylation selecting Ornithine [Activity assay]. inactive
Module 2 on ecdA (NRPS type1): condensation (LCL) - adenylation selecting threonine [Sequence-based prediction]. inactive
Module 3 on ecdA (NRPS type1): condensation (LCL) - adenylation selecting proline [Sequence-based prediction]. inactive
Module 4 on ecdA (NRPS type1): condensation (LCL) - adenylation selecting Homotyrosine [Sequence-based prediction]. inactive
Module 5 on ecdA (NRPS type1): condensation (LCL) - adenylation selecting threonine [Sequence-based prediction]. inactive
Module 6 on ecdA (NRPS type1): condensation (LCL) - adenylation selecting 4-Methylproline [Sequence-based prediction]. inactive

References: PMID 22998630, PMID 23451921, PMID 6235127, PMID 4613708

This cluster makes echinocandin B (MIBiG BGC0000338).

Compounds
- echinocandin B: C52H81N7O16, 1059.5740 Da; SMILES CCCCC/C=C\C/C=C\CCCCCCCC(=O)N[C@H]1C[C@H]([C@H](NC(=O)[C@@H]2[C@H]([C@H](CN2C(=O)[C@@H](NC(=O)[C@@H](NC(=O)[C@@H]3C[C@H](CN3C(=O)[C@@H](NC1=O)[C@@H](C)O)O)[C@@H]([C@H](C4=CC=C(C=C4)O)O)O)[C@@H](C)O)C)O)O)O; bioactivity: antifungal; database ids pubchem:9898144, pubchem:456858